# Basal body;Primary cilium
Organism: Homo sapiens
Source: HPA subcellular, additional location

Members (9):
1. CAMK1G, EPB41L3, FBXO38, FZD6, KIFC1, PPP4R4, RUNDC3B, TDO2, TMEM252